EC 1.5.1.9, saccharopine dehydrogenase (NAD+, L-glutamate-forming) (SABIO-RK enzyme)
Other names: N6-(L-1,3-dicarboxypropyl)-L-lysine:NAD+ oxidoreductase (L-glutamate-forming); dehydrogenase, saccharopine (nicotinamide adenine dinucleotide, glutamate-forming); saccharopin dehydrogenase; NAD+ oxidoreductase (L-2-aminoadipic-delta-semialdehyde and glutamate forming); aminoadipic semialdehyde synthase; 6-N-(L-1,3-dicarboxypropyl)-L-lysine:NAD+ oxidoreductase (L-glutamate-forming)
Class: Oxidoreductases > Acting on the CH-NH group of donors > With NAD(+) or NADP(+) as acceptor

Reactions measured:
- NAD+ + H2O + N6-(L-1,3-Dicarboxypropyl)-L-lysine <-> NADH + H+ + L-Glutamate + L-2-Aminoadipate 6-semialdehyde